L-tryptophan biosynthesis in Streptococcus pneumoniae (strain P1031)

Class: Amino-acid biosynthesis

Sub-pathway: L-tryptophan from chorismate
Step 2 of 5: Anthranilate phosphoribosyltransferase, gene trpD (SPP_1823), UniProt C1CMD6, EC 2.4.2.18
  N-(5-phospho-beta-D-ribosyl)anthranilate + diphosphate = 5-phospho-alpha-D-ribose 1-diphosphate + anthranilate [RHEA:11768]
  Cofactors: Mg(2+)
  Function: Catalyzes the transfer of the phosphoribosyl group of 5-phosphorylribose-1-pyrophosphate (PRPP) to anthranilate to yield N-(5'-phosphoribosyl)-anthranilate (PRA).
  Evidence for the pathway: by sequence model
Step 3 of 5: N-(5'-phosphoribosyl)anthranilate isomerase, gene trpF (SPP_1821), UniProt C1CMD4, EC 5.3.1.24
  N-(5-phospho-beta-D-ribosyl)anthranilate = 1-(2-carboxyphenylamino)-1-deoxy-D-ribulose 5-phosphate [RHEA:21540]
  Evidence for the pathway: by sequence model
Step 4 of 5: Indole-3-glycerol phosphate synthase, gene trpC (SPP_1822), UniProt C1CMD5, EC 4.1.1.48
  1-(2-carboxyphenylamino)-1-deoxy-D-ribulose 5-phosphate + H(+) = (1S,2R)-1-C-(indol-3-yl)glycerol 3-phosphate + CO2 + H2O [RHEA:23476]
  Evidence for the pathway: by sequence model
Step 5 of 5: Tryptophan synthase alpha chain, gene trpA (SPP_1819), UniProt C1CMD2, EC 4.2.1.20
  (1S,2R)-1-C-(indol-3-yl)glycerol 3-phosphate + L-serine = D-glyceraldehyde 3-phosphate + L-tryptophan + H2O [RHEA:10532]
  Function: The alpha subunit is responsible for the aldol cleavage of indoleglycerol phosphate to indole and glyceraldehyde 3-phosphate.
  Evidence for the pathway: by sequence model
Step 5 of 5: Tryptophan synthase beta chain, gene trpB (SPP_1820), UniProt C1CMD3, EC 4.2.1.20
  (1S,2R)-1-C-(indol-3-yl)glycerol 3-phosphate + L-serine = D-glyceraldehyde 3-phosphate + L-tryptophan + H2O [RHEA:10532]
  Cofactors: pyridoxal 5'-phosphate
  Evidence for the pathway: by sequence model
